Pathway figure: Basophils deliver activation signals to mucosal and lymph node B cells
Paper: Activation of B cells by non-canonical helper signals. Andrea Cerutti, et al. EMBO Rep. 2012 Sep;13(9):798-810. PMC3432803, Figure 4

Caption: Basophils deliver activation signals to mucosal and lymph node B cells. (1) IgE-mediated signals. In mice, basophils bind to IgE generated during a primary immune response through a high-affinity receptor (FcɛRI). In a secondary immune response, binding of recall antigen to IgE triggers basophil release of IL-4 and IL-6, which enhances the differentiation of TH2 cells secreting IL-4, IL-6, IL-10 and IL-13 (1A). With CD40L, these cytokines enhance the activation and expansion of class-switched memory B cells in the context of a cognate interaction that leads to the generation of IgG-secreting plasma cells. Antigen-activated basophils might also stimulate memory B cells by delivering helper signals through IL-4, IL-6 and CD40L in a T-cell-independent manner (1B). This pathway might also enhance IgE production in mucosal B cells. (2) IgD-mediated signals. In humans, B cells from the upper respiratory mucosa undergo non-canonical CSR from IgM to IgD by either T-cell-dependent or -independent pathways. This process leads to the formation of mucosal and circulating plasmablasts that secrete IgD antibodies to respiratory bacteria. IgD enhances local and systemic immune responses by binding to mucosal and circulating basophils through an unknown IgD receptor (IgDR). In the presence of IgD crosslinking by antigen, basophils enhance CSR and antibody production by activating B cells through various stimuli, including CD40L, BAFF, APRIL and IL-4. Whether IgD-activated basophils also induce TH2 polarization remains unknown, although some data suggest this possibility. APRIL, a proliferation-inducing ligand; BAFF, B-cell-activating factor of the TNF family; CD40L, CD40 ligand; CSR, class switch recombination; IgD/DR/E/G/M, immunoglobulin D/DR/E/G/M; IL, interleukin; MHC, major histocompatibility complex; TCR, T-cell receptor; TD, T-cell-dependent; TI, T-cell-independent; TH2, T helper 2 cell.
